Pathway: AMP biosynthesis via de novo pathway
Organism: Paraburkholderia xenovorans (strain LB400)

Class: Purine metabolism

Sub-pathway: AMP from IMP
Step 1 of 2: Adenylosuccinate synthetase, gene purA (Bxeno_A2811), UniProt Q13X40, EC 6.3.4.4
  IMP + L-aspartate + GTP = N(6)-(1,2-dicarboxyethyl)-AMP + GDP + phosphate + 2 H(+) [RHEA:15753]
  Cofactors: Mg(2+)
  Location: Cytoplasm
  Function: Plays an important role in the de novo pathway of purine nucleotide biosynthesis. Catalyzes the first committed step in the biosynthesis of AMP from IMP.
  Evidence for the pathway: by sequence model
